Pathway figure: (20S)-protopanaxatriol attenuates Ang II-induced renal injury via PTPN1-mediated AMPK/mTOR signaling pathway
Paper: (20S)-protopanaxatriol attenuates Ang II-induced renal injury via PTPN1-mediated AMPK/mTOR signaling pathway. Risheng Zhao, et al. J Ginseng Res. 2025 Nov;49(6). PMC12629750, F6
Possible Mus musculus genes, matched automatically to the figure's text: Ptpn1, 20S, Mtor

Caption: Graphical abstract mechanism of (20S)-Protopanaxatriol in alleviating hypertensive inflammatory kidney injury by targeting the PTPN1-Mediated AMPK/mTOR autophagy signaling pathway
